An enzyme

## Reaction
* CTP + (2E,6E)-farnesol = CDP + (2E,6E)-farnesyl phosphate

## Reactions in KEGG
* (2E,6E)-Farnesol + CTP <=> trans,trans-Farnesyl phosphate + CDP (R09849)

## Substrates
* CTP; (2E,6E)-farnesol

## Products
* CDP; (2E,6E)-farnesyl phosphate

## Pathways
* Terpenoid backbone biosynthesis (map00900)
* Biosynthesis of secondary metabolites (map01110)

This enzyme is farnesol kinase.
EC 2.7.1.216
Class: Transferases > Transferring phosphorus-containing groups > Phosphotransferases with an alcohol group as acceptor
Systematic name: CTP:(2E,6E)-farnesol phosphotransferase
Also called: FOLK (gene name)

## Comment
* The enzyme, found in plants and animals, can also use other nucleotide triphosphates as phosphate donor, albeit less efficiently. The plant enzyme can also use geraniol and geranylgeraniol as substrates with lower activity, but not farnesyl phosphate (cf. EC 2.7.4.32, farnesyl phosphate kinase) [2].

## Orthologs
* farnesol kinase (FOLK, K15892): Arabidopsis FOLK

## History
* EC 2.7.1.216 created 2017

## References
* Bentinger M et al. Phosphorylation of farnesol in rat liver microsomes: properties of farnesol kinase and farnesyl phosphate kinase. Arch Biochem Biophys 353:191-8 (1998) PMID:9606952
* Fitzpatrick AH et al. Farnesol kinase is involved in farnesol metabolism, ABA signaling and flower development in Arabidopsis. Plant J 66:1078-88 (2011) PMID:21395888
